Organism: Saccharomyces cerevisiae S288C
Location: Membrane; Multi-pass membrane protein
General function: Involved in secondary active sulfate transmembrane transporter activity
Specific function: High affinity uptake of sulfate into the cell

Metabolites:
Sulfate

Gene Ontology:
Component: integral to membrane; cell part; membrane; membrane part; intrinsic to membrane
Function: transporter activity; transmembrane transporter activity; substrate-specific transmembrane transporter activity; ion transmembrane transporter activity; anion transmembrane transporter activity; inorganic anion transmembrane transporter activity; sulfate transmembrane transporter activity; secondary active sulfate transmembrane transporter activity
Process: transmembrane transport; establishment of localization; transport; ion transport; anion transport; inorganic anion transport; sulfate transport

References:
PMID 7616962, PMID 7813418, PMID 17322287, PMID 7677785, PMID 9055073

Protein: Sulfate permease 1 (SUL1, YBR294W, UniProt P38359); also called High-affinity sulfate transporter 1